Caption: Pim-dependent inactivation of the negative regulator SOCS. (a) In v-Abl as well as in (b) PMT-mediated signaling, activation of the JAK-STAT pathway leads to the constitutive expression of the otherwise short-lived serine/threonine kinase Pim. Phosphorylation of its downstream target, the suppressor of cytokine signaling (SOCS) inhibits the ability of SOCS to act as an ubiquitin ligase. Thus JAK molecules accumulate in the cell leading to the hyperactivation of STAT3 signaling, increased cell survival and anchorage-independent growth.
Paper: Signaling Cascades of Pasteurella multocida Toxin in Immune Evasion. Katharina F. Kubatzky, et al. Toxins (Basel). 2013 Sep;5(9):1664-1681. PMC3798879, Figure 2
Pathway figure: Pim-dependent inactivation of the negative regulator SOCS
